iECSE_1348: Intracellular demand
Organism: Escherichia coli SE11
7 reactions.

Boundary reactions, cytosol, leaves the system: P-Cresol; 5'-deoxyribose; Aminoacetaldehyde; S-Adenosyl-4-methylthio-2-oxobutanoate; (2R,4S)-2-methyl-2,3,3,4-tetrahydroxytetrahydrofuran; Oxamate.

Boundary reactions, periplasm, leaves the system: 2 3 2'3' Tetrakis beta hydroxymyristoyl D glucosaminyl 1 6 beta D glucosamine 1 4' bisphosphate.